MNXR186045: phenylethanolamine N-methyltransferase

Reaction: S-adenosyl-L-homocysteine (MNXM1102167) = S-adenosyl-L-methionine (MNXM1363767) + phenylethanolamine (MNXM4776)
Not balanced or not checked.
Compounds:
- S-adenosyl-L-homocysteine (MNXM1102167; chebi:57856), C14H20N6O5S, charge 0, SMILES NC1=NC=NC2=C1N=CN2[C@@H]1O[C@H](CSCC[C@H]([NH3+])C(=O)[O-])[C@@H](O)[C@H]1O
- S-adenosyl-L-methionine (MNXM1363767; chebi:59789), C15H23N6O5S, charge 1, SMILES C[S+](CC[C@H]([NH3+])C(=O)[O-])C[C@H]1O[C@@H](N2C=NC3=C2N=CN=C3N)[C@H](O)[C@@H]1O
- phenylethanolamine (MNXM4776; chebi:57741), C8H12NO, charge 1, SMILES [NH3+]CC(O)C1=CC=CC=C1
EC numbers: 2.1.1.28 (phenylethanolamine N-methyltransferase)

The same reaction in each source database:
- ModelSEED rxn44998: S-Adenosyl-L-methionine + Phenylethanolamine = S-Adenosyl-homocysteine + H+
